Regulon: ArgR regulon
Species: Dorea longicatena DSM 13814
Database: RegPrecise 3
Biological process: Arginine biosynthesis
Effector: Arginine
Regulator family: ArgR
Regulator locus tag: DORLON_00442
Regulog: ArgR - Clostridia-3
Regulator type: Transcription factor
Regulation mode: repressor (activator)
Size: 6 genes in 2 operons
Method: comparative genomics reconstruction; positions are relative to the first gene's start codon

Regulated operons:
- argC-GNAT-argJ-argB-argD. Sites: ATGTATACTTATGCAA at -157 (score 5.1); ATTTATAAAAATTCAA at -38 (score 4.8). Genes: argC (DORLON_01497): N-acetyl-gamma-glutamyl-phosphate reductase (EC 1.2.1.38); GNAT (DORLON_01496): Acetyltransferase, GNAT family (EC 2.3.1.-); argJ (DORLON_01495): Glutamate N-acetyltransferase (EC 2.3.1.35) / N-acetylglutamate synthase (EC 2.3.1.1); argB (DORLON_01494): Acetylglutamate kinase (EC 2.7.2.8); argD (DORLON_01493): Acetylornithine aminotransferase (EC 2.6.1.11).
- argG. Sites: ATGCATATTTTTGCAT at -199 (score 5); TTGCATAATTATAAAA at -147 (score 5.4). Genes: argG (DORLON_01501): Argininosuccinate synthase (EC 6.3.4.5).
